Pathway figure: Integrated Analysis of the Transcriptome and Metabolome of Brassica rapa Revealed Regulatory Mechanism under Heat Stress
Paper: Integrated Analysis of the Transcriptome and Metabolome of Brassica rapa Revealed Regulatory Mechanism under Heat Stress. Jing Yu, et al. Int J Mol Sci. 2023 Sep;24(18):13993. PMC10531312, F8

Caption: The diagram of the photosynthesis pathway. (a) The photosynthesis pathway and antenna protein pathway. (b) The photosynthesis–antenna protein pathway.
